Transcription factor: RB1 (RB transcriptional corepressor 1)
Species: Homo sapiens
Database: CollecTRI
Content: signed transcription factor to target gene interactions collected from curated and text-mined resources

Activated targets (5):
- VEGFA (vascular endothelial growth factor A): TRRUST; PMID 16007189
- ITGA10 (integrin subunit alpha 10): SIGNOR; PMID 24287699
- EBNA1BP2 (EBNA1 binding protein 2): TRRUST; PMID 22169551
- SFTPD (surfactant protein D): TRRUST; PMID 11596110
- H1-5 (H1.5 linker histone, cluster member): TFactS; PMID 10958660

Repressed targets (13):
- BRCA1 (BRCA1 DNA repair associated): TRRUST; PMID 20068145
- DHFR (dihydrofolate reductase): TRRUST; PMID 9671466
- DNMT3A (DNA methyltransferase 3 alpha): TRRUST; PMID 22733537
- E2F1 (E2F transcription factor 1): TRRUST; PMID 11939591, 12460790, 1534305, 21602887, 8575214, 9326598, 9400991, 9671466
- E2F2 (E2F transcription factor 2): TRRUST; PMID 9671466
- E2F3 (E2F transcription factor 3): TRRUST; PMID 20428827
- FGFR1 (fibroblast growth factor receptor 1): TRRUST; PMID 19303924
- FOS (Fos proto-oncogene, AP-1 transcription factor subunit): TRRUST; PMID 1909121, 7680889
- MYC (MYC proto-oncogene, bHLH transcription factor): TRRUST; PMID 10200487, 7680889, 9671466
- PCNA (proliferating cell nuclear antigen): TRRUST; PMID 9671466
- RB1 (RB transcriptional corepressor 1): TRRUST; PMID 8264596
- RBL1 (RB transcriptional corepressor like 1): TRRUST; PMID 9671466
- TFDP1 (transcription factor Dp-1): TRRUST; PMID 8223441

Targets with no sign in the literature, counted as activated by default (16):
- ATF2 (activating transcription factor 2): TRRUST; PMID 7702750
- BIRC5 (baculoviral IAP repeat containing 5): TRRUST; PMID 18504435
- CDH1 (cadherin 1): TRRUST; PMID 12391156
- CDK1 (cyclin dependent kinase 1): TRRUST; PMID 8270002
- CDKN1A (cyclin dependent kinase inhibitor 1A): TRRUST; PMID 14527674, 9671466
- DDIT3 (DNA damage inducible transcript 3): TRRUST; PMID 20971808
- ELF1 (E74 like ETS transcription factor 1): TRRUST; PMID 7702750
- GATA1 (GATA binding protein 1): NTNU curated; PMID 14559995
- HBP1 (HMG-box transcription factor 1): TRRUST; PMID 16966377
- IGF1 (insulin like growth factor 1): TRRUST; PMID 18281476
- MAP3K5 (mitogen-activated protein kinase kinase kinase 5): TRRUST; PMID 19610065
- PPARG (peroxisome proliferator activated receptor gamma): TRRUST; PMID 20971808
- SP1 (Sp1 transcription factor): TRRUST; PMID 7702750
- TGFBI (transforming growth factor beta induced): TRRUST; PMID 7680889
- TP53BP2 (tumor protein p53 binding protein 2): TRRUST; PMID 19610065
- WRN (WRN RecQ like helicase): TRRUST; PMID 11896071
